SynGO synapse annotation of Fzd5
Organism: Rattus norvegicus
Type: Gene Ontology causal activity model
Rationale: Fig.1: "Localization of Fz5 in the mouse hippocampus at different developmental stages" - "Consistent with its synaptic localization, Fz5 is present in synaptosomes isolated from adult mouse brain. Synaptophysin, N-type Ca2+ channel, PSD-95 and GluR1 were used as markers for different synaptic fractions. Fz5 is present in synaptosomes (S), and a pool of Fz5 is present in the synaptosomal membrane fraction (SMF) and also in the postsynaptic density (PSD) fraction (Fig. 1F). These results indicate that Fz5 is present at both pre- and postsynaptic sites." Fig.2: "Fz5 distribution in cultured hippocampal neurons" - "At 14 DIV, at the peak of synaptogenesis, 23% of sFz5 colocalizes with both synaptic markers but increases to 33% by 21 DIV (Fig. 2B,C)...Together, our data suggest that Fz5 is present at synaptic sites and that its synaptic localization increases during synapse formation.". Experimental description: - "Primary hippocampal cultures were prepared from embryonic day 18 (E18) Sprague-Dawley rat embryos ..."

Annotated activities:
1. activity of Fzd5 [cell fractionation, cell-based assay, confocal microscopy, immunodetection assay, qualitative western immunoblotting: PMID 20530549]
   occurs in: synapse (part of glutamatergic synapse (part of hippocampal formation)) [PMID 20530549]

Gene products: Fzd5